Disease: Pellagra
KEGG disease H01582
Category: Endocrine and metabolic disease

Pellagra is a remarkable chronic wasting disorder, the late stage of a severe cellular deficiency of niacin (vitamin B3). The classical triad of pellagra is dermatitis, diarrhea and dementia. Early symptoms include lassitude, weakness, loss of appetite, mild digestive disturbances and psychiatric distress. The dermatitis caused by pellagra is a bilaterally symmetrical eruption at cutaneous sites of solar exposure. It tends to be painful to touch during the acute phase and can eventually become so clinically striking that the patient may become ostracized. Untreated pellagra results in death from multiorgan failure. Pellagra used to be a disease of epidemic proportions in the developed world. In the 18th century, it was linked with poverty and subsistence on nutritionally marginal corn-based diets. In the 1940s and 1950s, with expanded biochemical knowledge, pellagra was reformulated as a deficiency disease due to inadequate niacin and its amino acid precursor tryptophan. It is currently seen in association with other conditions of chronic nutritional deficiencies, like alcoholism.

## Classification
  Human diseases in ICD-11 classification > 05 Endocrine, nutritional or metabolic diseases > Nutritional disorders > Undernutrition > 5B5C  Vitamin B3 deficiency

## Cross-references
  ICD-11: 5B5C.0
  MeSH: D010383

## References
  Hegyi J et al. Pellagra: dermatitis, dementia, and diarrhea. Int J Dermatol 43:1-5 (2004) doi:10.1111/j.1365-4632.2004.01959.x
  Badawy AA. Pellagra and alcoholism: a biochemical perspective. Alcohol Alcohol 49:238-50 (2014) doi:10.1093/alcalc/agu010
  Lanska DJ. Chapter 30: historical aspects of the major neurological vitamin deficiency disorders: the water-soluble B vitamins. Handb Clin Neurol 95:445-76 (2010) PMID:19892133 [drug]
  Harris LJ. Flavin and the pellagra-preventing factor as separate constituents of a complex vitamin B(2). Biochem J 29:776-81 (1935) PMID:16745723 [drug]
